spoVM
Bacillus subtilis 168, DBTBS 4.1

Genes
Genes Synonyms Direction Genome position Function COG ID
spoVM
+ 1655446..1655526

 

Operon evidence: downstream gene is in opposite direction
Reference: Levin PA, et al. (1993), Genbank Y13937

Promoters

Binding factor Regulation Location Absolute position Binding seq.(cis-element) Experimental evidence
SigE Promoter -40:+4 1655319..1655362 GAGGTACTTTTTCGTTTGCAAAAGGCATATTAATAATGATAAGA Levin PA, et al. (1993): DB PE RG OV
SpoIIID Positive ND ND ND Levin PA, et al. (1993): DB RG

Terminator

Terminator sequence Absolute position Position from stop codon Free energy [kcal/mol] Downstream of
ATAAAAACGCCTGCCACATATCGGGGCAGGCGTTCATTTTGTTATACACGC
     >>>>>>>>>>         <<<<<<<<<<
1655563..1655591
37..65
-21.8
spoVM
